Caption: Metabolic map during liver regeneration. A, Pentose phosphate pathway; there were no significant differences between before and after hepatectomy (Hx). B, Glycolysis/tricarboxylic acid cycle (TCA) cycle; there was significant decrease only in metabolites in the first half of the TCA cycle, and ATP by anaerobiotic glycolysis did not occur in time for energy consumption of Hx. N.D., not detected
Paper: Changes of liver metabolites following hepatectomy with ischemia reperfusion towards liver regeneration. Yu Saito, et al. Ann Gastroenterol Surg. 2018 May;2(3):204-211. PMC5980257, F1
Pathway figure: Metabolic map during liver regeneration
